CSNK1D (casein kinase 1 delta)
Homo sapiens, iPTMnet

Substrates (phosphorylation sites) (22):
- SNCA (synuclein alpha): S129 (HPRD); PMID 10617630, 10852916
- ZNF322 (zinc finger protein 322): S396 (SIGNOR); PMID 28581525
- YAP1 (Yes1 associated transcriptional regulator): S400 (SIGNOR); S403 (SIGNOR); PMID 23431053, 24715453
- NEDD9 (neural precursor cell expressed, developmentally down-regulated 9): S780 (UniProt); PMID 29191835
- PSEN2 (presenilin 2): S19 (HPRD); S327 (HPRD); S330 (HPRD); S335 (HPRD); S7 (HPRD); S9 (HPRD); S329 (HPRD); S334 (HPRD); PMID 20068231, 8972483, 9558331, 9990034
- PER2 (period circadian regulator 2): S977 (HPRD); PMID 16097765
- PRH1 (proline rich protein HaeIII subfamily 1): S24 (SIGNOR); PMID 10684652
- CTNNB1 (catenin beta 1): S45 (HPRD); S45 (SIGNOR); PMID 11955436, 12000790
- HIF1A (hypoxia inducible factor 1 subunit alpha): S247 (SIGNOR); PMID 20699359
- MDM2 (MDM2 proto-oncogene): S118 (SIGNOR); S121 (SIGNOR); S246 (SIGNOR); S253 (SIGNOR); S262 (SIGNOR); S269 (SIGNOR); PMID 20708156, 12167711
- GJA1 (gap junction protein alpha 1): S325 (HPRD); S328 (HPRD); S330 (HPRD); PMID 12270943, 18578522
- WWTR1 (WW domain containing transcription regulator 1): S314 (SIGNOR); PMID 24715453
- UHRF1 (ubiquitin like with PHD and ring finger domains 1): S95 (SIGNOR); PMID 23297342
- DVL2 (dishevelled segment polarity protein 2): S143 (SIGNOR); T224 (SIGNOR); PMID 22609948
- TP53 (tumor protein p53): T18 (HPRD); S20 (SIGNOR); T18 (SIGNOR); PMID 10606744, 10734067
- AXIN1 (axin 1): S46 (SIGNOR); PMID 12000790
- KIR3DL1 (killer cell immunoglobulin like receptor, three Ig domains and long cytoplasmic tail 1): S385 (SIGNOR); S388 (SIGNOR); PMID 17911614
- BACE1 (beta-secretase 1): S498 (HPRD); S473 (HPRD); S454 (HPRD); S429 (HPRD); S498 (SIGNOR); PMID 11278841
- PRKD2 (protein kinase D2): S244 (UniProt); PMID 17962809
- NCOA3 (nuclear receptor coactivator 3): S601 (SIGNOR); PMID 19339517
- MAPT (microtubule associated protein tau): S396 (SIGNOR); S519 (SIGNOR); S721 (SIGNOR); T522 (SIGNOR); PMID 14761950
- CDK5 (cyclin dependent kinase 5): S159 (HPRD); PMID 10500146
